EC 3.1.1.23: acylglycerol lipase

Other names: monoacylglycerol lipase
Class: Hydrolases (EC 3.-.-.-) > Acting on ester bonds (EC 3.1.-.-) > Carboxylic ester hydrolases (EC 3.1.1.-)
Reaction catalysed:
- Hydrolyzes glycerol monoesters of long-chain fatty acids
Pathways recorded on its proteins:
- Glycerolipid metabolism; triacylglycerol degradation (11)

Swiss-Prot proteins (42 in 18 organisms):
- Bacillus sp. (strain H-257): P82597
- Bos taurus (Bovine): ABHD12 (Q08DW9), ABHD2 (Q5EA42), ABHD6 (Q1LZ86), ABHD16A (Q1JPD2), LIPE (P16386)
- Caenorhabditis elegans: faah-4 (Q9U217)
- Danio rerio (Zebrafish) (Brachydanio rerio): abhd12 (Q08C93), abhd2a (Q802V6), abhd2b (Q05AK6)
- Gallus gallus (Chicken): ABHD12 (Q5ZIN0)
- Homo sapiens (Human): ABHD12 (Q8N2K0), ABHD2 (P08910), ABHD6 (Q9BV23), ABHD16A (O95870), LIPE (Q05469), MGLL (Q99685)
- Ictidomys tridecemlineatus (Thirteen-lined ground squirrel) (Spermophilus tridecemlineatus): LIPE (Q9R101)
- Macaca fascicularis (Crab-eating macaque) (Cynomolgus monkey): ABHD12 (Q4R766), ABHD2 (Q4R2Y9), ABHD16A (Q4R8P0)
- Mus musculus (Mouse): Abhd12 (Q99LR1), Abhd2 (Q9QXM0), Abhd6 (Q8R2Y0), Abhd16a (Q9Z1Q2), Lipe (P54310), Mgll (O35678)
- Mycobacterium tuberculosis (strain ATCC 25618 / H37Rv): Rv0183 (O07427)
- Mycolicibacterium smegmatis (strain ATCC 700084 / mc(2)155) (Mycobacterium smegmatis): MSMEG_0220 (A0QNZ7)
- Pongo abelii (Sumatran orangutan) (Pongo pygmaeus abelii): ABHD16A (Q5R6S0)
- Rattus norvegicus (Rat): Abhd12 (Q6AYT7), Abhd6 (Q5XI64), Abhd16a (Q6MG55), Lipe (P15304), Mgll (Q8R431)
- Saccharomyces cerevisiae (strain ATCC 204508 / S288c) (Baker's yeast): MGL2 (Q03649), YJU3 (P28321)
- Schizosaccharomyces pombe (strain 972 / ATCC 24843) (Fission yeast): mgl1 (O94305)
- Sus scrofa (Pig): LIPE (Q68J42)
- Xenopus laevis (African clawed frog): abhd6-a (Q6GLL2), abhd6-b (Q7SY73)
- Xenopus tropicalis (Western clawed frog) (Silurana tropicalis): abhd12 (B4F753)
